# ZNF474
Organism: Homo sapiens
Identifier: Q6S9Z5
Protein name: Zinc finger protein 474

Regulation collected from pathway and interaction resources:
- AR (Androgen receptor) regulates transcription of ZNF474 [HTRIdb; PMID 20610535]

Intercellular roles and location: intracellular